5-methylpyrazole-3-carboxylic acid
Sus scrofa, Comparative Toxicogenomics Database, MeSH C005210

5-methylpyrazole-3-carboxylic acid results in decreased activity of protein:
- DAO (PMID 20952482)
